Organism: Saccharomyces cerevisiae S288C
Source: YHTP2008, clusters from affinity purification and mass spectrometry

Subunits:
AME1
CHL4
CTF19
CTF3
IML3
MCM16
MCM21
MCM22
NKP1
NKP2
OKP1

Related known complex: Ctf3 protein complex; Ctf19 protein complex; Chl4 protein complex; SPB associated proteins; COMA complex 

Complex: High-throughput cluster 19